EC 1.1.1.357: 3alpha-hydroxysteroid 3-dehydrogenase (BRENDA) (part 2 of 4)
Reaction: a 3alpha-hydroxysteroid + NAD(P)+ = a 3-oxosteroid + NAD(P)H + H+

Ki:
- inhibition kinetics; Rattus norvegicus [Mao 2018]
- 0.000015 mM for NADPH (mutant F217S, pH 7.4, 25°C); Oryctolagus cuniculus [Endo 2015]
- 0.0046 mM for NADPH (wild-type, pH 7.4, 25°C); Oryctolagus cuniculus [Endo 2015]

IC50:
- 0.000037 mM for (5-methyl-1H-indol-2-yl)(4-propylpiperidin-1-yl)methanone (pH 6.0, 22°C); Homo sapiens [Amano 2015]
- 0.00006 mM for Ursodeoxycholic acid (recombinant enzyme, at pH 7.4 and 25°C); Homo sapiens [Shiraishi 1998]
- 0.00007 mM for lithocholic acid (native enzyme, at pH 7.4 and 25°C); Homo sapiens [Shiraishi 1998]
- 0.00008 mM for lithocholic acid (recombinant enzyme, at pH 7.4 and 25°C); Homo sapiens [Shiraishi 1998]
- 0.00008 mM for Ursodeoxycholic acid (native enzyme, at pH 7.4 and 25°C); Homo sapiens [Shiraishi 1998]
- 0.00013 mM for chenodeoxycholic acid (native enzyme, at pH 7.4 and 25°C); Homo sapiens [Shiraishi 1998]
- 0.00015 mM for chenodeoxycholic acid (recombinant enzyme, at pH 7.4 and 25°C); Homo sapiens [Shiraishi 1998]
- 0.00029 mM for 5-(benzenesulfonyl)-2-nitrophenol (pH 6.0, 22°C); Homo sapiens [Amano 2015]
- 0.00049 mM for 4-nitro-2-([4-[3-(trifluoromethyl)phenyl]piperazin-1-yl]methyl)phenol (pH 6.0, 22°C); Homo sapiens [Amano 2015]
- 0.0007 mM for Flufenamic acid (recombinant enzyme, at pH 7.4 and 25°C); Homo sapiens [Shiraishi 1998]
- 0.0009 mM for Flufenamic acid (native enzyme, at pH 7.4 and 25°C); Homo sapiens [Shiraishi 1998]
- 0.0016 mM for Medroxyprogesterone acetate (recombinant enzyme, at pH 7.4 and 25°C); Homo sapiens [Shiraishi 1998]
- 0.0017 mM for Medroxyprogesterone acetate (native enzyme, at pH 7.4 and 25°C); Homo sapiens [Shiraishi 1998]
- 0.0026 mM for 2,2-bis(4-hydroxyphenyl)-1,1,1-trichloroethane (pH 7.2, 37°C, recombinant enzyme); Rattus norvegicus [Mao 2018]
- 0.0026 mM for 4-chloro-N-[(4-chlorophenyl)methyl]-5-nitro-1H-pyrazole-3-carboxamide (pH 6.0, 22°C); Homo sapiens [Amano 2015]
- 0.0028 mM for (3,6-dihydropyridin-1(2H)-yl)(1H-indol-2-yl)methanone (pH 6.0, 22°C); Homo sapiens [Amano 2015]
- 0.0028 mM for Hexestrol (native enzyme, at pH 7.4 and 25°C); Homo sapiens [Shiraishi 1998]
- 0.0029 mM for 3-pentyl-2-[[(pyridin-2-yl)methyl]sulfanyl]-7-(pyrrolidine-1-carbonyl)quinazolin-4(3H)-one (pH 6.0, 22°C); Homo sapiens [Amano 2015]
- 0.0035 mM for Hexestrol (recombinant enzyme, at pH 7.4 and 25°C); Homo sapiens [Shiraishi 1998]
- 0.0069 mM for Ibuprofen (native enzyme, at pH 7.4 and 25°C); Homo sapiens [Shiraishi 1998]
- 0.01 mM for Ibuprofen (recombinant enzyme, at pH 7.4 and 25°C); Homo sapiens [Shiraishi 1998]
- 0.012 mM for Phenolphthalein (native enzyme, at pH 7.4 and 25°C); Homo sapiens [Shiraishi 1998]
- 0.018 mM for Phenolphthalein (recombinant enzyme, at pH 7.4 and 25°C); Homo sapiens [Shiraishi 1998]
- 0.07 mM for indomethacin (recombinant enzyme, at pH 7.4 and 25°C); Homo sapiens [Shiraishi 1998]
- 0.075 mM for indomethacin (native enzyme, at pH 7.4 and 25°C); Homo sapiens [Shiraishi 1998]
- 0.1 mM for methoxychlor (above, pH 7.2, 37°C, recombinant enzyme); Rattus norvegicus [Mao 2018]
- 0.891 mM for apigenin (pH 7.2, 37°C, recombinant enzyme); Rattus norvegicus [Wu 2017]

KM:
- AKR1C isozymes kinetics analysis, steady-state Michaelis-Menten kinetics; Homo sapiens [Wan 2020]
- Km-value for the 17beta-oxidation of testosterone is 0.00067 mM, and Km-value for the 17beta-reduction of androstenedione is 0.00138 mM; Homo sapiens [Nahoum 2001]
- steady-state kinetics; Pseudomonas aeruginosa, Pseudomonas sp. B-0831 [Chen 2015, Shiota 2018]
- steady-state kinetics of 3alpha-HSD/CR catalyzed reaction of NADþ with androsterone and the truncated analogues, overview. The uniform binding energy from the B-ring of steroids with the active site of 3alpha-HSD/CR equally contributes 2.1 kcal/mol to stabilize both the transition state and ground state of the ternary complex, leading to the similarity in kcat for 2-decalol and cyclohexanol. Differential binding interactions of the remote BCD-ring and CD-ring of androsterone with the active site of 3alpha-HSD/CR contribute 8.5 and 6.4 kcal/mol to the stabilization of the transition state, respectively. The removal of the carbonyl group at C17 of androsterone has small effects on catalysis. Both uniform and differential binding energies from the remote sites of androsterone compared to cyclohexanol contribute to the 3a-HSD/CR catalysis, resulting in the increases in kcat and kcat/KB; Comamonas testosteroni [Hwang 2017]
- 0.00007 mM for NADPH (in 100 mM potassium phosphate, pH 7.0, at 25°C); Homo sapiens [Trauger 2002]
- 0.0001 mM for 5alpha-androstan-17-beta-ol-3-one (mutant F217S, pH 7.4, 25°C); Oryctolagus cuniculus [Endo 2015]
- 0.0002 mM for 5alpha-pregnan-20alpha-ol-3-one (mutant F217S, pH 7.4, 25°C); Oryctolagus cuniculus [Endo 2015]
- 0.0002 mM for NADP+ (mutant F217S, pH 7.4, 25°C); Oryctolagus cuniculus [Endo 2015]
- 0.00023 mM for NADP+ (in 100 mM potassium phosphate, pH 7.0, at 25°C); Homo sapiens [Trauger 2002]
- 0.0003 mM for 5alpha-pregnan-20alpha-ol-3-one (wild-type, pH 7.4, 25°C); Oryctolagus cuniculus [Endo 2015]
- 0.0004 mM for NADPH (mutant F217S, pH 7.4, 25°C); Oryctolagus cuniculus [Endo 2015]
- 0.0005 mM for 5beta-pregnane-3,20-dione (mutant F217S, pH 7.4, 25°C); Oryctolagus cuniculus [Endo 2015]
- 0.0005 mM for androsterone (wild type enzyme, in 0.1 M potassium phosphate, pH 7.4, at 25°C); Homo sapiens [Ohta 2000]
- 0.0005 mM for NADP+ (mutant enzyme H216Y, in 0.1 M potassium phosphate, pH 7.4, at 25°C); Homo sapiens [Ohta 2000]
- 0.0006 mM for 5beta-androstan-3,17-dione (mutant F217S, pH 7.4, 25°C); Oryctolagus cuniculus [Endo 2015]
- 0.0006 mM for 5beta-Androstan-3alpha-ol-17-one (mutant F217S, pH 7.4, 25°C); Oryctolagus cuniculus [Endo 2015]
- 0.0006 mM for NADP+ (mutant enzyme H216F, in 0.1 M potassium phosphate, pH 7.4, at 25°C); Homo sapiens [Ohta 2000]
- 0.0008 mM for 5alpha-androstane-3alpha,17beta-diol (wild type enzyme, in 0.1 M potassium phosphate, pH 7.4, at 25°C); Homo sapiens [Ohta 2000]
- 0.00084 mM for pregn-4-en-3,20-dione (pH 7.4, 37°C, recombinant wild-type enzyme); Homo sapiens [Zhang 2014]
- 0.0009 mM for 5beta-Androstan-3alpha-ol-17-one (wild type enzyme, in 0.1 M potassium phosphate, pH 7.4, at 25°C); Homo sapiens [Ohta 2000]
- 0.0009 mM for Dehydrolithocholic acid (mutant F217S, pH 7.4, 25°C); Oryctolagus cuniculus [Endo 2015]
- 0.001 mM for 5beta-pregnane-3alpha,20alpha-diol (native enzyme, at pH 7.4 and 25°C); Homo sapiens [Shiraishi 1998]
- 0.001 mM for 5beta-pregnane-3alpha,20alpha-diol (recombinant enzyme, at pH 7.4 and 25°C); Homo sapiens [Shiraishi 1998]
- 0.001 mM for lithocholic acid (wild type enzyme, in 0.1 M potassium phosphate, pH 7.4, at 25°C); Homo sapiens [Ohta 2000]
- 0.0011 mM for chenodeoxycholic acid (wild type enzyme, in 0.1 M potassium phosphate, pH 7.4, at 25°C); Homo sapiens [Ohta 2000]
- 0.0011 mM for dihydrotestosterone (pH 7.5, 37°C); Homo sapiens [Nahoum 2001]
- 0.0012 mM for 5alpha-dihydrotestosterone (apparent Km-value, pH 7.4, 37°C); Homo sapiens [Khanna 1995]
- 0.0012 mM for 5beta-androstane-3alpha,17beta-diol (wild type enzyme, in 0.1 M potassium phosphate, pH 7.4, at 25°C); Homo sapiens [Ohta 2000]
- 0.0012 mM for androstenol (reombinant His-tagged enzyme, pH 10.5, 25°C); Comamonas testosteroni [Hwang 2017]
- 0.0013 mM for deoxycholic acid (mutant enzyme H216Y, in 0.1 M potassium phosphate, pH 7.4, at 25°C); Homo sapiens [Ohta 2000]
- 0.0014 mM for 5beta-Androstan-3alpha-ol-17-one (mutant enzyme H216F, in 0.1 M potassium phosphate, pH 7.4, at 25°C); Homo sapiens [Ohta 2000]
- 0.0014 mM for deoxycholic acid (mutant enzyme H216F, in 0.1 M potassium phosphate, pH 7.4, at 25°C); Homo sapiens [Ohta 2000]
- 0.00144 mM for 5alpha-androstane-3,17-dione (isoform AKR1C4, at pH 7.4 and 25°C); Homo sapiens [Penning 2000]
- 0.0015 mM for allopregnanolone (in 100 mM potassium phosphate, pH 7.0, at 25°C); Homo sapiens [Trauger 2002]
- 0.0017 mM for NADP+ (wild type enzyme, in 0.1 M potassium phosphate, pH 7.4, at 25°C); Homo sapiens [Ohta 2000]
- 0.0018 mM for 5alpha-dihydroprogesterone (in 100 mM potassium phosphate, pH 7.0, at 25°C); Homo sapiens [Trauger 2002]
- 0.0018 mM for 5beta-Androstan-3alpha-ol-17-one (mutant enzyme H216Y, in 0.1 M potassium phosphate, pH 7.4, at 25°C); Homo sapiens [Ohta 2000]
- 0.0018 mM for lithocholic acid (mutant enzyme H216F, in 0.1 M potassium phosphate, pH 7.4, at 25°C); Homo sapiens [Ohta 2000]
- 0.0019 mM for lithocholic acid (mutant enzyme H216Y, in 0.1 M potassium phosphate, pH 7.4, at 25°C); Homo sapiens [Ohta 2000]
- 0.002 mM for 5alpha-Androstan-3alpha-ol-17-one (native enzyme, at pH 7.4 and 25°C); Homo sapiens [Shiraishi 1998]
- 0.0021 mM for 5beta-Androstan-3alpha-ol-17-one (wild-type, pH 7.4, 25°C); Oryctolagus cuniculus [Endo 2015]
- 0.0021 mM for 5beta-androstane-3alpha,17beta-diol (mutant enzyme H216F, in 0.1 M potassium phosphate, pH 7.4, at 25°C); Homo sapiens [Ohta 2000]
- 0.00212 mM for 4-androstenedione (pH 7.4, 37°C); Homo sapiens [Wan 2020]
- 0.00213 mM for pregn-4-en-3,20-dione (pH 7.4, 37°C, recombinant mutant V54L); Homo sapiens [Zhang 2014]
- 0.00218 mM for 5alpha-dihydrotestosterone (pH 7.4, 37°C, recombinant wild-type enzyme); Homo sapiens [Zhang 2014]
- 0.0022 mM for 5alpha-Androstan-3alpha-ol-17-one (recombinant enzyme, at pH 7.4 and 25°C); Homo sapiens [Shiraishi 1998]
- 0.0022 mM for 5beta-androstane-3alpha,17beta-diol (mutant enzyme H216Y, in 0.1 M potassium phosphate, pH 7.4, at 25°C); Homo sapiens [Ohta 2000]
- 0.0022 mM for androsterone (mutant enzyme H216F, in 0.1 M potassium phosphate, pH 7.4, at 25°C); Homo sapiens [Ohta 2000]
- 0.0023 mM for 4-hydroxyandrostenedione (pH 7.4, 37°C); Homo sapiens [Wan 2020]
- 0.0023 mM for 5beta-pregnane-3,20-dione (wild-type, pH 7.4, 25°C); Oryctolagus cuniculus [Endo 2015]
- 0.0023 mM for chenodeoxycholic acid (mutant enzyme H216F, in 0.1 M potassium phosphate, pH 7.4, at 25°C); Homo sapiens [Ohta 2000]
- 0.0026 mM for 5alpha-androstane-3alpha,17beta-diol (mutant enzyme H216Y, in 0.1 M potassium phosphate, pH 7.4, at 25°C); Homo sapiens [Ohta 2000]
- 0.0027 mM for androsterone (mutant enzyme H216Y, in 0.1 M potassium phosphate, pH 7.4, at 25°C); Homo sapiens [Ohta 2000]
- 0.0028 mM for androsterone (reombinant His-tagged enzyme, pH 10.5, 25°C); Comamonas testosteroni [Hwang 2017]
- 0.0029 mM for chenodeoxycholic acid (mutant enzyme H216Y, in 0.1 M potassium phosphate, pH 7.4, at 25°C); Homo sapiens [Ohta 2000]
- 0.003 mM for 5alpha-androstan-17-beta-ol-3-one (wild-type, pH 7.4, 25°C); Oryctolagus cuniculus [Endo 2015]
- 0.003 mM for 5beta-androstan-3,17-dione (wild-type, pH 7.4, 25°C); Oryctolagus cuniculus [Endo 2015]
- 0.003 mM for Fusidic acid (pH 8.9, temperature not specified in the publication, NAD(P)+); Comamonas testosteroni [Oppermann 1996]
- 0.0031 mM for 5alpha-androstane-3alpha,17beta-diol (mutant enzyme H216F, in 0.1 M potassium phosphate, pH 7.4, at 25°C); Homo sapiens [Ohta 2000]
- 0.00311 mM for dihydrotestosterone (pH 7.2, 37°C, recombinant enzyme); Rattus norvegicus [Mao 2018]
- 0.0034 mM for 5alpha-dihydrotestosterone (isoform AKR1C4, at pH 7.4 and 25°C); Homo sapiens [Penning 2000]
- 0.00342 mM for dihydrotestosterone (pH 7.2, 37°C, recombinant enzyme); Rattus norvegicus [Wu 2017]
- 0.004 mM for Dehydrolithocholic acid (wild-type, pH 7.4, 25°C); Oryctolagus cuniculus [Endo 2015]
- 0.00504 mM for androsterone (isoform AKR1C4, at pH 7.4 and 25°C); Homo sapiens [Penning 2000]
- 0.00603 mM for 4-hydroxytestosterone (pH 7.4, 37°C); Homo sapiens [Wan 2020]
- 0.0061 mM for Fusidic acid (pH 8.9, temperature not specified in the publication); Comamonas testosteroni [Mobus 1998]
- 0.00622 mM for 4-hydroxytestosterone (pH 7.4, 37°C); Homo sapiens [Wan 2020]
- 0.0068 mM for Fusidic acid (pH 8.9, temperature not specified in the publication, NAD(P)+); Pseudomonas sp. [Oppermann 1996]
- 0.0084 mM for NADPH (wild-type, pH 7.4, 25°C); Oryctolagus cuniculus [Endo 2015]
- 0.00843 mM for 4-hydroxyandrostenedione (pH 7.4, 37°C); Homo sapiens [Wan 2020]
- 0.00884 mM for dihydrotestosterone (pH 7.4, 37°C); Homo sapiens [Wan 2020]
- 0.009 mM for NADPH (mutant N272T, pH 7.4, 25°C); Oryctolagus cuniculus [Endo 2015]
- 0.0097 mM for deoxycholic acid (wild type enzyme, in 0.1 M potassium phosphate, pH 7.4, at 25°C); Homo sapiens [Ohta 2000]
- 0.00977 mM for 4-hydroxyandrostenedione (pH 7.4, 37°C); Homo sapiens [Wan 2020]
- 0.01029 mM for dihydrotestosterone (pH 7.4, 37°C); Homo sapiens [Wan 2020]
- 0.0105 mM for 3alpha-androstanediol (isoform AKR1C4, at pH 7.4 and 25°C); Homo sapiens [Penning 2000]
- 0.0111 mM for 5beta-dihydrotestosterone (pH 7.0, temperature not specified in the publication, NAD(P)H); Comamonas testosteroni [Oppermann 1996]
- 0.0117 mM for dihydrotestosterone (pH 7.4, 37°C); Homo sapiens [Wan 2020]
- 0.0152 mM for 3alpha-hydroxydesogestrel (pH 8.9, temperature not specified in the publication, NAD(P)+); Comamonas testosteroni [Oppermann 1996]
- 0.016 mM for dihydrotestosterone (pH 7.4, 37°C); Homo sapiens [Wan 2020]
- 0.0161 mM for 5alpha-dihydrotestosterone (pH 7.0, temperature not specified in the publication, NAD(P)H); Comamonas testosteroni [Oppermann 1996]
- 0.017 mM for NADP+ (mutant N272T, pH 7.4, 25°C); Oryctolagus cuniculus [Endo 2015]
- 0.017 mM for NADP+ (wild-type, pH 7.4, 25°C); Oryctolagus cuniculus [Endo 2015]
- 0.019 mM for 5alpha-dihydrotestosterone (pH 7.0, temperature not specified in the publication, NAD(P)H); Pseudomonas sp. [Oppermann 1996]
- 0.0192 mM for 5alpha-dihydrotestosterone (apparent Km-value, pH 7.4, 37°C); Homo sapiens [Khanna 1995]
- 0.0201 mM for 5beta-dihydrotestosterone (pH 7.0, temperature not specified in the publication, NAD(P)H); Pseudomonas sp. [Oppermann 1996]
- 0.0207 mM for epiandrosterone (pH 8.9, temperature not specified in the publication, NAD(P)+); Comamonas testosteroni [Oppermann 1996]
- 0.0216 mM for 3alpha-hydroxydesogestrel (pH 8.9, temperature not specified in the publication, NAD(P)+); Pseudomonas sp. [Oppermann 1996]
- 0.0244 mM for androsterone (pH 8.9, temperature not specified in the publication, NAD(P)+); Comamonas testosteroni [Oppermann 1996]
- 0.025 mM for 3-dehydro-alpha-ecdysone (pH 7.0, temperature not specified in the publication, NAD(P)H); Comamonas testosteroni [Oppermann 1996]
- 0.025 mM for cholic acid (pH 8.9, temperature not specified in the publication, NAD(P)+); Pseudomonas sp. [Oppermann 1996]
- 0.0267 mM for androsterone (pH 8.9, temperature not specified in the publication, NAD(P)+); Pseudomonas sp. [Oppermann 1996]
- 0.02687 mM for 4-hydroxytestosterone (pH 7.4, 37°C); Homo sapiens [Wan 2020]
- 0.028 mM for 3-dehydro-alpha-ecdysone (pH 7.0, temperature not specified in the publication, NAD(P)H); Pseudomonas sp. [Oppermann 1996]
- 0.0301 mM for cholic acid (pH 8.9, temperature not specified in the publication, NAD(P)+); Comamonas testosteroni [Oppermann 1996]
- 0.032 mM for cholic acid (mutant enzyme H216F, in 0.1 M potassium phosphate, pH 7.4, at 25°C); Homo sapiens [Ohta 2000]
- 0.0328 mM for androstandiol (pH 8.9, temperature not specified in the publication, NAD(P)+); Comamonas testosteroni [Oppermann 1996]
- 0.033 mM for NADH (mutant F217S, pH 7.4, 25°C); Oryctolagus cuniculus [Endo 2015]
- 0.03362 mM for 4-hydroxyandrostenedione (pH 7.4, 37°C); Homo sapiens [Wan 2020]
- 0.035 mM for 3-dehydro-beta-ecdysone (pH 7.0, temperature not specified in the publication, NAD(P)H); Comamonas testosteroni [Oppermann 1996]
- 0.0357 mM for androstandione (pH 7.0, temperature not specified in the publication, NAD(P)H); Comamonas testosteroni [Oppermann 1996]
- 0.041 mM for cholic acid (mutant enzyme H216Y, in 0.1 M potassium phosphate, pH 7.4, at 25°C); Homo sapiens [Ohta 2000]
- 0.059 mM for cholic acid (wild type enzyme, in 0.1 M potassium phosphate, pH 7.4, at 25°C); Homo sapiens [Ohta 2000]
- 0.07103 mM for 5alpha-dihydrotestosterone (pH 7.4, 37°C, recombinant mutant V54L); Homo sapiens [Zhang 2014]
- 0.081 mM for NAD+ (mutant F217S, pH 7.4, 25°C); Oryctolagus cuniculus [Endo 2015]
- 0.11 mM for (S)-tetralol (wild type enzyme, in 0.1 M potassium phosphate, pH 7.4, at 25°C); Homo sapiens [Ohta 2000]
- 0.14 mM for (S)-1,2,3,4-tetrahydronaphth-1-ol (recombinant enzyme, at pH 7.4 and 25°C); Homo sapiens [Shiraishi 1998]
- 0.14 mM for NAD+ (reombinant His-tagged enzyme, pH 10.5, 25°C, with androstenol); Comamonas testosteroni [Hwang 2017]
- 0.146 mM for (S)-indan-1-ol (wild type enzyme, in 0.1 M potassium phosphate, pH 7.4, at 25°C); Homo sapiens [Ohta 2000]
- 0.16 mM for (R)-tetralol (wild type enzyme, in 0.1 M potassium phosphate, pH 7.4, at 25°C); Homo sapiens [Ohta 2000]
- 0.208 mM for 9alpha,11beta-prostaglandin F2 (native enzyme, at pH 7.4 and 25°C); Homo sapiens [Shiraishi 1998]
- 0.22 mM for 9alpha,11beta-prostaglandin F2 (recombinant enzyme, at pH 7.4 and 25°C); Homo sapiens [Shiraishi 1998]
- 0.24 mM for (S)-tetralol (mutant enzyme H216F, in 0.1 M potassium phosphate, pH 7.4, at 25°C); Homo sapiens [Ohta 2000]
- 0.26 mM for (S)-1,2,3,4-tetrahydronaphth-1-ol (native enzyme, at pH 7.4 and 25°C); Homo sapiens [Shiraishi 1998]
- 0.28 mM for (S)-indan-1-ol (mutant enzyme H216F, in 0.1 M potassium phosphate, pH 7.4, at 25°C); Homo sapiens [Ohta 2000]
- 0.29 mM for (S)-tetralol (mutant enzyme H216Y, in 0.1 M potassium phosphate, pH 7.4, at 25°C); Homo sapiens [Ohta 2000]
- 0.38 mM for (R)-tetralol (mutant enzyme H216F, in 0.1 M potassium phosphate, pH 7.4, at 25°C); Homo sapiens [Ohta 2000]
- 0.39 mM for NAD+ (reombinant His-tagged enzyme, pH 10.5, 25°C, with androsterone); Comamonas testosteroni [Hwang 2017]
- 0.42 mM for (S)-indan-1-ol (mutant enzyme H216Y, in 0.1 M potassium phosphate, pH 7.4, at 25°C); Homo sapiens [Ohta 2000]
- 0.49 mM for (S)-indan-1-ol (recombinant enzyme, at pH 7.4 and 25°C); Homo sapiens [Shiraishi 1998]
- 0.52 mM for (S)-indan-1-ol (native enzyme, at pH 7.4 and 25°C); Homo sapiens [Shiraishi 1998]
- 0.6 mM for 2-decalol (reombinant His-tagged enzyme, pH 10.5, 25°C); Comamonas testosteroni [Hwang 2017]
- 0.61 mM for Metyrapone (pH 7.0, temperature not specified in the publication, NAD(P)H); Comamonas testosteroni [Oppermann 1996]
- 0.63 mM for Metyrapone (pH 7.0, temperature not specified in the publication, NAD(P)H); Pseudomonas sp. [Oppermann 1996]
- 0.68 mM for (R)-tetralol (mutant enzyme H216Y, in 0.1 M potassium phosphate, pH 7.4, at 25°C); Homo sapiens [Ohta 2000]
- 0.9 mM for 4-Nitroacetophenone (pH 7.0, temperature not specified in the publication, NAD(P)H); Comamonas testosteroni [Oppermann 1996]
- 0.97 mM for NAD+ (wild-type, pH 7.4, 25°C); Oryctolagus cuniculus [Endo 2015]
- 1 mM for 2-(1-imidazolyl)-1-(4-methoxyphenyl)-2-methyl-1-propanone (pH 7.0, temperature not specified in the publication, NAD(P)H); Comamonas testosteroni [Oppermann 1996]
- 1 mM for 4-Nitroacetophenone (pH 7.0, temperature not specified in the publication, NAD(P)H); Pseudomonas sp. [Oppermann 1996]
- 1 mM for 4-nitrobenzaldehyde (pH 7.0, temperature not specified in the publication, NAD(P)H); Pseudomonas sp. [Oppermann 1996]
- 1 mM for NAD+ (mutant N272T, pH 7.4, 25°C); Oryctolagus cuniculus [Endo 2015]
- 1 mM for NAD+ (mutant enzyme H216Y, in 0.1 M potassium phosphate, pH 7.4, at 25°C); Homo sapiens [Ohta 2000]
- 1.09 mM for 4-nitrobenzaldehyde (pH 7.0, temperature not specified in the publication, NAD(P)H); Comamonas testosteroni [Oppermann 1996]
- 1.2 mM for NAD+ (mutant enzyme H216F, in 0.1 M potassium phosphate, pH 7.4, at 25°C); Homo sapiens [Ohta 2000]
- 1.2 mM for NAD+ (wild type enzyme, in 0.1 M potassium phosphate, pH 7.4, at 25°C); Homo sapiens [Ohta 2000]
- 2.1 mM for metyrapol (pH 8.9, temperature not specified in the publication, NAD(P)+); Comamonas testosteroni [Oppermann 1996]
- 239 mM for Dehydrocholic acid (recombinant His-tagged mutant S114A, pH 8.0, 37°C); Pseudomonas sp. B-0831 [Shiota 2018]
- 2489 mM for Dehydrocholic acid (recombinant His-tagged mutant Y153F, pH 8.0, 37°C); Pseudomonas sp. B-0831 [Shiota 2018]
- 27 mM for Cyclohexanol (reombinant His-tagged enzyme, pH 10.5, 25°C); Comamonas testosteroni [Hwang 2017]
- 468 mM for cholic acid (recombinant His-tagged mutant Y153F, pH 8.0, 37°C); Pseudomonas sp. B-0831 [Shiota 2018]
- 51 mM for Dehydrocholic acid (recombinant His-tagged wild-type enzyme, pH 8.0, 37°C); Pseudomonas sp. B-0831 [Shiota 2018]
- 56 mM for cholic acid (recombinant His-tagged wild-type enzyme, pH 8.0, 37°C); Pseudomonas sp. B-0831 [Shiota 2018]
- 586 mM for cholic acid (recombinant His-tagged mutant S114A, pH 8.0, 37°C); Pseudomonas sp. B-0831 [Shiota 2018]
- 78 mM for cholic acid (recombinant His-tagged mutant S114A/Y153F, pH 8.0, 37°C); Pseudomonas sp. B-0831 [Shiota 2018]
- 96 mM for cholic acid (recombinant His-tagged mutant K157A, pH 8.0, 37°C); Pseudomonas sp. B-0831 [Shiota 2018]

kcat:
- Kcat-value for the 17beta-oxidation of testosterone is 0.000118 1/sec, and Kcat-value for the 17beta-reduction of androstenedione is 0.00112 1/sec; Homo sapiens [Nahoum 2001]
- 0.000017 s-1 for allopregnanolone (in 100 mM potassium phosphate, pH 7.0, at 25°C); Homo sapiens [Trauger 2002]
- 0.00075 s-1 for dihydrotestosterone (pH 7.4, 37°C); Homo sapiens [Wan 2020]
- 0.002 s-1 for 5beta-pregnane-3alpha,20alpha-diol (recombinant enzyme, at pH 7.4 and 25°C); Homo sapiens [Shiraishi 1998]
- 0.0025 s-1 for 5alpha-pregnan-20alpha-ol-3-one (mutant F217S, pH 7.4, 25°C); Oryctolagus cuniculus [Endo 2015]
- 0.003 s-1 for 5alpha-dihydroprogesterone (in 100 mM potassium phosphate, pH 7.0, at 25°C); Homo sapiens [Trauger 2002]
- 0.003 s-1 for 5beta-pregnane-3alpha,20alpha-diol (native enzyme, at pH 7.4 and 25°C); Homo sapiens [Shiraishi 1998]
- 0.0035 s-1 for pregn-4-en-3,20-dione (pH 7.4, 37°C, recombinant wild-type enzyme); Homo sapiens [Zhang 2014]
- 0.0038 s-1 for 4-androstenedione (pH 7.4, 37°C); Homo sapiens [Wan 2020]
- 0.004 s-1 for 5alpha-androstan-17-beta-ol-3-one (mutant F217S, pH 7.4, 25°C); Oryctolagus cuniculus [Endo 2015]
- 0.004 s-1 for 5beta-Androstan-3alpha-ol-17-one (mutant F217S, pH 7.4, 25°C); Oryctolagus cuniculus [Endo 2015]
- 0.0052 s-1 for 4-hydroxyandrostenedione (pH 7.4, 37°C); Homo sapiens [Wan 2020]
- 0.006 s-1 for Dehydrolithocholic acid (mutant F217S, pH 7.4, 25°C); Oryctolagus cuniculus [Endo 2015]
- 0.006 s-1 for NADP+ (mutant F217S, pH 7.4, 25°C); Oryctolagus cuniculus [Endo 2015]
- 0.007 s-1 for 5alpha-Androstan-3alpha-ol-17-one (native enzyme, at pH 7.4 and 25°C); Homo sapiens [Shiraishi 1998]
- 0.007 s-1 for 5alpha-Androstan-3alpha-ol-17-one (recombinant enzyme, at pH 7.4 and 25°C); Homo sapiens [Shiraishi 1998]
- 0.007 s-1 for 5beta-pregnane-3,20-dione (mutant F217S, pH 7.4, 25°C); Oryctolagus cuniculus [Endo 2015]
- 0.0078 s-1 for 4-hydroxytestosterone (pH 7.4, 37°C); Homo sapiens [Wan 2020]
- 0.009 s-1 for 5beta-androstan-3,17-dione (mutant F217S, pH 7.4, 25°C); Oryctolagus cuniculus [Endo 2015]
- 0.01 s-1 for 4-hydroxytestosterone (pH 7.4, 37°C); Homo sapiens [Wan 2020]
- 0.01 s-1 for NADPH (mutant F217S, pH 7.4, 25°C); Oryctolagus cuniculus [Endo 2015]
- 0.012 s-1 for cholic acid (recombinant His-tagged mutant S114A/Y153F, pH 8.0, 37°C); Pseudomonas sp. B-0831 [Shiota 2018]
- 0.012 s-1 for deoxycholic acid (mutant enzyme H216F, in 0.1 M potassium phosphate, pH 7.4, at 25°C); Homo sapiens [Ohta 2000]
- 0.017 s-1 for 4-hydroxyandrostenedione (pH 7.4, 37°C); Homo sapiens [Wan 2020]
- 0.0175 s-1 for dihydrotestosterone (pH 7.4, 37°C); Homo sapiens [Wan 2020]
- 0.018 s-1 for deoxycholic acid (mutant enzyme H216Y, in 0.1 M potassium phosphate, pH 7.4, at 25°C); Homo sapiens [Ohta 2000]
- 0.023 s-1 for androsterone (isoform AKR1C4, at pH 7.4 and 25°C); Homo sapiens [Penning 2000]
- 0.023 s-1 for dihydrotestosterone (pH 7.4, 37°C); Homo sapiens [Wan 2020]
- 0.0245 s-1 for 4-hydroxyandrostenedione (pH 7.4, 37°C); Homo sapiens [Wan 2020]
- 0.025 s-1 for 4-hydroxytestosterone (pH 7.4, 37°C); Homo sapiens [Wan 2020]
- 0.025 s-1 for dihydrotestosterone (pH 7.5, 37°C); Homo sapiens [Nahoum 2001]
- 0.026 s-1 for dihydrotestosterone (pH 7.4, 37°C); Homo sapiens [Wan 2020]
- 0.03 s-1 for 5alpha-androstane-3,17-dione (isoform AKR1C4, at pH 7.4 and 25°C); Homo sapiens [Penning 2000]
- 0.03 s-1 for cholic acid (mutant enzyme H216F, in 0.1 M potassium phosphate, pH 7.4, at 25°C); Homo sapiens [Ohta 2000]
- 0.032 s-1 for 4-hydroxyandrostenedione (pH 7.4, 37°C); Homo sapiens [Wan 2020]
- 0.032 s-1 for chenodeoxycholic acid (wild type enzyme, in 0.1 M potassium phosphate, pH 7.4, at 25°C); Homo sapiens [Ohta 2000]
- 0.032 s-1 for lithocholic acid (wild type enzyme, in 0.1 M potassium phosphate, pH 7.4, at 25°C); Homo sapiens [Ohta 2000]
- 0.032 s-1 for testosterone (pH 7.4, 37°C); Homo sapiens [Wan 2020]
- 0.033 s-1 for 5alpha-dihydrotestosterone (isoform AKR1C4, at pH 7.4 and 25°C); Homo sapiens [Penning 2000]
- 0.035 s-1 for 3alpha-androstanediol (isoform AKR1C4, at pH 7.4 and 25°C); Homo sapiens [Penning 2000]
- 0.037 s-1 for Dehydrolithocholic acid (wild-type, pH 7.4, 25°C); Oryctolagus cuniculus [Endo 2015]
- 0.0392 s-1 for pregn-4-en-3,20-dione (pH 7.4, 37°C, recombinant mutant V54L); Homo sapiens [Zhang 2014]
- 0.04 s-1 for lithocholic acid (mutant enzyme H216F, in 0.1 M potassium phosphate, pH 7.4, at 25°C); Homo sapiens [Ohta 2000]
- 0.04 s-1 for NADP+ (wild type enzyme, in 0.1 M potassium phosphate, pH 7.4, at 25°C); Homo sapiens [Ohta 2000]
- 0.043 s-1 for androsterone (wild type enzyme, in 0.1 M potassium phosphate, pH 7.4, at 25°C); Homo sapiens [Ohta 2000]
- 0.043 s-1 for lithocholic acid (mutant enzyme H216Y, in 0.1 M potassium phosphate, pH 7.4, at 25°C); Homo sapiens [Ohta 2000]
- 0.045 s-1 for cholic acid (recombinant His-tagged mutant K157A, pH 8.0, 37°C); Pseudomonas sp. B-0831 [Shiota 2018]
- 0.047 s-1 for 5beta-androstane-3alpha,17beta-diol (wild type enzyme, in 0.1 M potassium phosphate, pH 7.4, at 25°C); Homo sapiens [Ohta 2000]
- 0.048 s-1 for 5beta-Androstan-3alpha-ol-17-one (wild type enzyme, in 0.1 M potassium phosphate, pH 7.4, at 25°C); Homo sapiens [Ohta 2000]
- 0.05 s-1 for 5alpha-pregnan-20alpha-ol-3-one (wild-type, pH 7.4, 25°C); Oryctolagus cuniculus [Endo 2015]
- 0.05 s-1 for cholic acid (mutant enzyme H216Y, in 0.1 M potassium phosphate, pH 7.4, at 25°C); Homo sapiens [Ohta 2000]
- 0.053 s-1 for 5beta-pregnane-3,20-dione (wild-type, pH 7.4, 25°C); Oryctolagus cuniculus [Endo 2015]
- 0.0612 s-1 for 5alpha-dihydrotestosterone (pH 7.4, 37°C, recombinant wild-type enzyme); Homo sapiens [Zhang 2014]
- 0.077 s-1 for NADPH (wild-type, pH 7.4, 25°C); Oryctolagus cuniculus [Endo 2015]
- 0.083 s-1 for 9alpha,11beta-prostaglandin F2 (recombinant enzyme, at pH 7.4 and 25°C); Homo sapiens [Shiraishi 1998]
- 0.085 s-1 for deoxycholic acid (wild type enzyme, in 0.1 M potassium phosphate, pH 7.4, at 25°C); Homo sapiens [Ohta 2000]
- 0.087 s-1 for 5alpha-androstane-3alpha,17beta-diol (wild type enzyme, in 0.1 M potassium phosphate, pH 7.4, at 25°C); Homo sapiens [Ohta 2000]
- 0.097 s-1 for 5beta-Androstan-3alpha-ol-17-one (mutant enzyme H216F, in 0.1 M potassium phosphate, pH 7.4, at 25°C); Homo sapiens [Ohta 2000]
- 0.1 s-1 for (S)-indan-1-ol (wild type enzyme, in 0.1 M potassium phosphate, pH 7.4, at 25°C); Homo sapiens [Ohta 2000]
- 0.1 s-1 for NADPH (mutant N272T, pH 7.4, 25°C); Oryctolagus cuniculus [Endo 2015]
- 0.105 s-1 for chenodeoxycholic acid (mutant enzyme H216F, in 0.1 M potassium phosphate, pH 7.4, at 25°C); Homo sapiens [Ohta 2000]
- 0.113 s-1 for 5beta-Androstan-3alpha-ol-17-one (wild-type, pH 7.4, 25°C); Oryctolagus cuniculus [Endo 2015]
- 0.1153 s-1 for 5alpha-dihydrotestosterone (pH 7.4, 37°C, recombinant mutant V54L); Homo sapiens [Zhang 2014]
- 0.13 s-1 for chenodeoxycholic acid (mutant enzyme H216Y, in 0.1 M potassium phosphate, pH 7.4, at 25°C); Homo sapiens [Ohta 2000]
- 0.135 s-1 for 5alpha-androstane-3alpha,17beta-diol (mutant enzyme H216F, in 0.1 M potassium phosphate, pH 7.4, at 25°C); Homo sapiens [Ohta 2000]
- 0.14 s-1 for 5beta-androstan-3,17-dione (wild-type, pH 7.4, 25°C); Oryctolagus cuniculus [Endo 2015]
- 0.15 s-1 for androsterone (mutant enzyme H216F, in 0.1 M potassium phosphate, pH 7.4, at 25°C); Homo sapiens [Ohta 2000]
- 0.16 s-1 for (S)-indan-1-ol (native enzyme, at pH 7.4 and 25°C); Homo sapiens [Shiraishi 1998]
- 0.16 s-1 for NADP+ (mutant enzyme H216F, in 0.1 M potassium phosphate, pH 7.4, at 25°C); Homo sapiens [Ohta 2000]
- 0.18 s-1 for (R)-tetralol (wild type enzyme, in 0.1 M potassium phosphate, pH 7.4, at 25°C); Homo sapiens [Ohta 2000]
- 0.18 s-1 for (S)-indan-1-ol (recombinant enzyme, at pH 7.4 and 25°C); Homo sapiens [Shiraishi 1998]
- 0.18 s-1 for 5beta-Androstan-3alpha-ol-17-one (mutant enzyme H216Y, in 0.1 M potassium phosphate, pH 7.4, at 25°C); Homo sapiens [Ohta 2000]
- 0.18 s-1 for 5beta-androstane-3alpha,17beta-diol (mutant enzyme H216Y, in 0.1 M potassium phosphate, pH 7.4, at 25°C); Homo sapiens [Ohta 2000]
- 0.2 s-1 for (S)-1,2,3,4-tetrahydronaphth-1-ol (recombinant enzyme, at pH 7.4 and 25°C); Homo sapiens [Shiraishi 1998]
- 0.2 s-1 for (S)-tetralol (wild type enzyme, in 0.1 M potassium phosphate, pH 7.4, at 25°C); Homo sapiens [Ohta 2000]
- 0.2 s-1 for cholic acid (wild type enzyme, in 0.1 M potassium phosphate, pH 7.4, at 25°C); Homo sapiens [Ohta 2000]
- 0.2 s-1 for NAD+ (wild type enzyme, in 0.1 M potassium phosphate, pH 7.4, at 25°C); Homo sapiens [Ohta 2000]
- 0.25 s-1 for NADP+ (mutant enzyme H216Y, in 0.1 M potassium phosphate, pH 7.4, at 25°C); Homo sapiens [Ohta 2000]
- 0.27 s-1 for (S)-1,2,3,4-tetrahydronaphth-1-ol (native enzyme, at pH 7.4 and 25°C); Homo sapiens [Shiraishi 1998]
- 0.27 s-1 for (S)-indan-1-ol (mutant enzyme H216F, in 0.1 M potassium phosphate, pH 7.4, at 25°C); Homo sapiens [Ohta 2000]
- 0.27 s-1 for (S)-tetralol (mutant enzyme H216F, in 0.1 M potassium phosphate, pH 7.4, at 25°C); Homo sapiens [Ohta 2000]
- 0.28 s-1 for androsterone (mutant enzyme H216Y, in 0.1 M potassium phosphate, pH 7.4, at 25°C); Homo sapiens [Ohta 2000]
- 0.3 s-1 for 5beta-androstane-3alpha,17beta-diol (mutant enzyme H216F, in 0.1 M potassium phosphate, pH 7.4, at 25°C); Homo sapiens [Ohta 2000]
- 0.33 s-1 for NAD+ (mutant enzyme H216F, in 0.1 M potassium phosphate, pH 7.4, at 25°C); Homo sapiens [Ohta 2000]
- 0.35 s-1 for 5alpha-androstane-3alpha,17beta-diol (mutant enzyme H216Y, in 0.1 M potassium phosphate, pH 7.4, at 25°C); Homo sapiens [Ohta 2000]
- 0.367 s-1 for 5alpha-androstan-17-beta-ol-3-one (wild-type, pH 7.4, 25°C); Oryctolagus cuniculus [Endo 2015]
- 0.38 s-1 for (R)-tetralol (mutant enzyme H216F, in 0.1 M potassium phosphate, pH 7.4, at 25°C); Homo sapiens [Ohta 2000]
- 0.4 s-1 for (S)-indan-1-ol (mutant enzyme H216Y, in 0.1 M potassium phosphate, pH 7.4, at 25°C); Homo sapiens [Ohta 2000]
- 0.42 s-1 for 9alpha,11beta-prostaglandin F2 (native enzyme, at pH 7.4 and 25°C); Homo sapiens [Shiraishi 1998]
- 0.43 s-1 for (S)-tetralol (mutant enzyme H216Y, in 0.1 M potassium phosphate, pH 7.4, at 25°C); Homo sapiens [Ohta 2000]
- 0.58 s-1 for NAD+ (mutant enzyme H216Y, in 0.1 M potassium phosphate, pH 7.4, at 25°C); Homo sapiens [Ohta 2000]
- 0.62 s-1 for cholic acid (recombinant His-tagged mutant Y153F, pH 8.0, 37°C); Pseudomonas sp. B-0831 [Shiota 2018]
- 0.72 s-1 for NADP+ (mutant N272T, pH 7.4, 25°C); Oryctolagus cuniculus [Endo 2015]
- 0.77 s-1 for (R)-tetralol (mutant enzyme H216Y, in 0.1 M potassium phosphate, pH 7.4, at 25°C); Homo sapiens [Ohta 2000]
- 0.8 s-1 for cholic acid (recombinant His-tagged mutant S114A, pH 8.0, 37°C); Pseudomonas sp. B-0831 [Shiota 2018]
- 0.85 s-1 for NADP+ (wild-type, pH 7.4, 25°C); Oryctolagus cuniculus [Endo 2015]
- 0.89 s-1 for Dehydrocholic acid (recombinant His-tagged mutant S114A, pH 8.0, 37°C); Pseudomonas sp. B-0831 [Shiota 2018]
- 1.1 s-1 for Dehydrocholic acid (recombinant His-tagged mutant Y153F, pH 8.0, 37°C); Pseudomonas sp. B-0831 [Shiota 2018]
- 2.2 s-1 for 2-decalol (reombinant His-tagged enzyme, pH 10.5, 25°C); Comamonas testosteroni [Hwang 2017]
- 2.5 s-1 for Cyclohexanol (reombinant His-tagged enzyme, pH 10.5, 25°C); Comamonas testosteroni [Hwang 2017]
- 23 s-1 for cholic acid (recombinant His-tagged wild-type enzyme, pH 8.0, 37°C); Pseudomonas sp. B-0831 [Shiota 2018]
- 230 s-1 for androstenol (reombinant His-tagged enzyme, pH 10.5, 25°C); Comamonas testosteroni [Hwang 2017]
- 48 s-1 for Dehydrocholic acid (recombinant His-tagged wild-type enzyme, pH 8.0, 37°C); Pseudomonas sp. B-0831 [Shiota 2018]
- 500 s-1 for androsterone (reombinant His-tagged enzyme, pH 10.5, 25°C); Comamonas testosteroni [Hwang 2017]

References:
[Trauger 2002] Trauger, J.W.; Jiang, A.; Stearns, B.A.; LoGrasso, P.V. Kinetics of allopregnanolone formation catalyzed by human 3alpha-hydroxysteroid dehydrogenase type III (AKR1C2) (2002), Biochemistry, 41, 13451-13459.
[Oppermann 1996] Oppermann, U.C.; Maser, E. Characterization of a 3 alpha-hydroxysteroid dehydrogenase/carbonyl reductase from the gram-negative bacterium Comamonas testosteroni (1996), Eur. J. Biochem., 241, 744-749.
[Shiraishi 1998] Shiraishi, H.; Ishikura, S.; Matsuura, K.; Deyashiki, Y.; Ninomiya, M.; Sakai, S.; Hara, A. Sequence of the cDNA of a human dihydrodiol dehydrogenase isoform (AKR1C2) and tissue distribution of its mRNA (1998), Biochem. J., 334, 399-405.
[Penning 2000] Penning, T.; Burczynski, M.; Jez, J.; Hung, C.; Lin, H.; Ma, H.; Moore, M.; Palackal, N.; Ratnam, K. Human 3alpha-hydroxysteroid dehydrogenase isoforms (AKR1C1-AKR1C4) of the aldo-keto reductase superfamily: Functional plasticity and tissue distribution reveals roles in the inactivation and formation of male and female sex hormones (2000), Biochem. J., 351, 67-77.
[Ohta 2000] Ohta, T.; Ishikura, S.; Shintani, S.; Usami, N.; Hara, A. Kinetic alteration of a human dihydrodiol/3alpha-hydroxysteroid dehydrogenase isoenzyme, AKR1C4, by replacement of histidine-216 with tyrosine or phenylalanine (2000), Biochem. J., 352, 685-691.
[Khanna 1995] Khanna, M.; Qin, K.N.; Wang, R.W.; Cheng, K.C. Substrate specificity, gene structure, and tissue-specific distribution of multiple human 3 ?-hydroxysteroid dehydrogenases (1995), J. Biol. Chem., 270, 20162-20168.
[Mobus 1998] Mobus, E.; Maser, E. Molecular cloning, overexpression, and characterization of steroid-inducible 3alpha-hydroxysteroid dehydrogenase/carbonyl reductase from Comamonas testosteroni. A novel member of the short-chain dehydrogenase/reductase superfamily (1998), J. Biol. Chem., 273, 30888-30896.
[Nahoum 2001] Nahoum, V.; Gangloff, A.; Legrand, P.; Zhu, D.W.; Cantin, L.; Zhorov, B.S.; Luu-The, V.; Labrie, F.; Breton, R.; Lin, S.X. Structure of the human 3alpha-hydroxysteroid dehydrogenase type 3 in complex with testosterone and NADP at 1.25-A resolution (2001), J. Biol. Chem., 276, 42091-42098.
[Amano 2015] Amano, Y.; Yamaguchi, T.; Niimi, T.; Sakashita, H. Structures of complexes of type 5 17beta-hydroxysteroid dehydrogenase with structurally diverse inhibitors: insights into the conformational changes upon inhibitor binding (2015), Acta Crystallogr. Sect. D, 71, 918-927.
[Endo 2015] Endo, S.; Matsunaga, T.; Ikari, A.; El-Kabbani, O.; Hara, A.; Kitade, Y. Identification of a determinant for strict NADP(H)-specificity and high sensitivity to mixed-type steroid inhibitor of rabbit aldo-keto reductase 1C33 by site-directed mutagenesis (2015), Arch. Biochem. Biophys., 569, 19-25.
[Hwang 2017] Hwang, C.C.; Chang, P.R.; Wang, T.P. Contribution of remote substrate binding energy to the enzymatic rate acceleration for 3alpha-hydroxysteroid dehydrogenase/carbonyl reductase (2017), Chem. Biol. Interact., 276, 133-140.
[Zhang 2014] Zhang, B.; Zhu, D.W.; Hu, X.J.; Zhou, M.; Shang, P.; Lin, S.X. Human 3-alpha hydroxysteroid dehydrogenase type 3 (3alpha-HSD3) the V54L mutation restricting the steroid alternative binding and enhancing the 20?-HSD activity (2014), J. Steroid Biochem. Mol. Biol., 141, 135-143 .
[Chen 2015] Chen, J.; Gao, X.; Hong, L.; Ma, L.; Li, Y. Expression, purification and functional characterization of a novel 3alpha-hydroxysteroid dehydrogenase from Pseudomonas aeruginosa (2015), Protein Expr. Purif., 115, 102-108 .
[Shiota 2018] Shiota, A.; Inaba, S.; Oda, M. Effects of active site residues of 3alpha-hydroxysteroid dehydrogenase from Pseudomonas sp. b-0831 on its catalysis and cofactor binding (2018), Biosci. Biotechnol. Biochem., 82, 1702-1707 .
[Wan 2020] Wan, R.; Kong, X.; Yang, Y.; Tao, S.; Chen, Y.; Teichmann, A.T.; Wieland, F.H. Role of human 3alpha-hydroxysteroid dehydrogenase isoforms (AKR1C1-AKR1C3) in the extrahepatic metabolism of the steroidal aromatase inactivator Formestane (2020), J. Steroid Biochem. Mol. Biol., 198, 105527 .
[Wu 2017] Wu, Y.; Li, L.; Zhou, S.; Shen, Q.; Lin, H.; Zhu, Q.; Sun, J.; Ge, R.S. Apigenin inhibits rat neurosteroidogenic 5alpha-reductase 1 and 3alpha-hydroxysteroid dehydrogenase (2017), Neurochem. Int., 110, 84-90 .
[Mao 2018] Mao, B.; Wu, C.; Zheng, W.; Shen, Q.; Wang, Y.; Wang, Q.; Lin, H.; Li, X.; Sun, J.; Ge, R.S. Methoxychlor and its metabolite HPTE inhibit rat neurosteroidogenic 3alpha-hydroxysteroid dehydrogenase and retinol dehydrogenase 2 (2018), Neurosci. Lett., 684, 169-174 .